Gatb (MGI:MGI:2442496)
GO-CAM causal activity model. Organism: Mus musculus.

Other statements:
- Gatb (located in mitochondrion (part of brain)) [high throughput direct assay: PMID 14651853]
- Gatb (located in mitochondrion (part of liver)) [high throughput direct assay: PMID 14651853]
- Gatb (located in mitochondrion (part of metanephros)) [high throughput direct assay: PMID 14651853]
- Gatb (located in mitochondrion) [direct assay: PMID 24579914]